Curated chemical-gene interactions, Comparative Toxicogenomics Database
Organism: Rattus norvegicus

Interactions in context:
- the compound inhibits the reaction [Tetrachlorodibenzodioxin results in increased degradation of AHR protein] (PMID 17445780)
- the compound inhibits the reaction [Doxorubicin results in increased degradation of NFAT5 protein] (PMID 17105721)

Compound: benzyloxycarbonyl-isoleucyl-glutamyl(O-tert-butyl)-alanyl-leucinal (MeSH C090535)
